Saccharomyces cerevisiae S288C: enzymatic reactions outside pathways, no EC number

Source: YeastPathways

Reactions:
- L-homoserine => (2Z)-2-aminobut-2-enoate + H2O (RXN-14049)
   enzyme: cystathionine gamma-lyase, encoded by CYS3 (YAL012W)
- L-cystathionine => L-cysteine + (2Z)-2-aminobut-2-enoate (RXN-14048)
   enzyme: cystathionine γ-lyase, encoded by CYS3 (YAL012W); cofactors: pyridoxal 5'-phosphate; evidence: experimental, PMID 8335636
- an [eIF5A-precursor]-N-(4-aminobutylidene)-lysine + NADH + H+ => an [eIF5A-precursor]-deoxyhypusine + NAD+ (RXN-13417)
   enzyme: deoxyhypusine synthase, encoded by DYS1 (YHR068W)
- a [deoxyhypusine synthase]-N-(4-aminobutylidene)-lysine + an [eIF5A-precursor]-lysine => an [eIF5A-precursor]-N-(4-aminobutylidene)-lysine + a [deoxyhypusine synthase]-L-lysine + H+ (RXN-13416)
   enzyme: deoxyhypusine synthase, encoded by DYS1 (YHR068W)
- dehydrospermidine + a [deoxyhypusine synthase]-L-lysine => a [deoxyhypusine synthase]-N-(4-aminobutylidene)-lysine + propane-1,3-diamine (RXN-13415)
   enzyme: deoxyhypusine synthase, encoded by DYS1 (YHR068W)
- spermidine + NAD+ => dehydrospermidine + NADH + H+ (RXN-13414)
   enzyme: deoxyhypusine synthase, encoded by DYS1 (YHR068W)
- a protein with a disulfide bond + a reduced glutaredoxin => a protein with reduced L-cysteine residues + an oxidized glutaredoxin (EC 1.8.4; RXN0-7271)
   enzyme: monothiol glutaredoxin, encoded by GRX3 (YDR098C), GRX5 (YPL059W)
- biotin + ATP + H+ => biotinyl-5'-adenylate + diphosphate (EC 6.3.4.15; RXN0-7192)
   enzyme: biotin--[acetyl-CoA-carboxylase] ligase, encoded by BPL1 (YDL141W)
- a reduced thioredoxin + a [2-Cys peroxiredoxin] with a disulfide bond => an oxidized thioredoxin + a [2-Cys peroxiredoxin] with reduced L-cysteine residues (EC 1.11.1.15; RXN0-5468)
   enzyme: peroxiredoxin, encoded by HYR1 (YIR037W)
   enzyme: alkyl hydroperoxide reductase, encoded by AHP1 (YLR109W)
   enzyme: thioredoxin peroxidase, encoded by DOT5 (YIL010W)
   enzyme: thioredoxin-peroxidase, encoded by TSA1 (YML028W), TSA2 (YDR453C)
- [(R)-lipoyl]adenylate + a [lipoyl-carrier protein]-L-lysine => a [lipoyl-carrier protein]-N6-[(R)-lipoyl]-L-lysine + AMP + 2 H+ (EC 2.7.7.63; RXN-8655)
   enzyme: putative lipoate--protein ligase, encoded by AIM22 (YJL046W)
- 5'-(5'-diphosphoadenosine)-ribonucleotide-[tRNAHis] + GTP => 5'-triphospho-guanosine-ribonucleotide-[tRNAHis] + AMP + H+ (RXN-12504)
   enzyme: tRNAHis guanylyltransferase, encoded by THG1 (YGR024C); cofactors: Mg2+; evidence: experimental, PMID 14633974
- 5'-phospho-ribonucleotide-[tRNAHis] + ATP + H+ => 5'-(5'-diphosphoadenosine)-ribonucleotide-[tRNAHis] + diphosphate (RXN-12503)
   enzyme: tRNAHis adenylyltransferase, encoded by THG1 (YGR024C); cofactors: Mg2+; evidence: experimental, PMID 14633974
- a [chaperone-ATP]-[co-chaperone]-[scaffold protein-(2Fe-2S)] complex + an apo-iron-sulfur protein => a [chaperone-ADP]-[disordered-form scaffold protein] complex + an [Fe-S cluster biosynthesis co-chaperone] + an [2Fe-2S] cluster protein + phosphate (RXN-14390)
   enzyme: SSQ1 chaperone ATPase, encoded by SSQ1 (YLR369W); evidence: experimental, PMID 12756240
- a [cysteine desulfurase]-(S-sulfanyl)2-[disordered-form scaffold protein] complex + 2 Fe3+ => a [cysteine desulfurase]-[scaffold protein-(2Fe-2S)] complex (RXN-14387)
   enzyme: frataxin, encoded by YFH1 (YDL120W); evidence: experimental, PMID 12947415
- an S-sulfanyl-[L-cysteine desulfurase] + a [disordered-form [Fe-S] cluster scaffold protein] => an S-sulfanyl-[cysteine desulfurase]-[disordered-form scaffold protein] complex (RXN-14381)
   enzyme: ISU2 scaffold protein, encoded by ISU2 (YOR226C); evidence: experimental, PMID 10588895
   enzyme: ISU1 scaffold protein, encoded by ISU1 (YPL135W); evidence: experimental, PMID 10588895
- [(R)-lipoyl]adenylate + [glycine cleavage system lipoyl-carrier protein]-L-lysine => a [glycine-cleavage complex H protein] N6-[(R)-lipoyl]-L-lysine + AMP + 2 H+ (EC 2.7.7.63; RXN-13039)
   enzyme: putative lipoate--protein ligase, encoded by AIM22 (YJL046W)
- 3-hydroxy-L-kynurenine + 2-oxoglutarate <=> 4-(2-amino-3-hydroxyphenyl)-2,4-dioxobutanoate + L-glutamate (EC 2.6.1.7; RXN-10721)
   enzyme: kynurenine--oxoglutarate transaminase, encoded by BNA3 (YJL060W)
- ATP + a [protein]-L-serine => ADP + a [protein]-O-phospho-L-serine + H+ (EC 2.7.11.11, 2.7.12.1; 2.7.12.1-RXN)
   enzyme: cAMP-dependent protein kinase, encoded by TPK3 (YKL166C), TPK1 (YJL164C), TPK2 (YPL203W)
   enzyme: Meiotic and Centromere regulatory ser, tyr-Kinase, encoded by MCK1 (YNL307C)
- S-adenosyl-L-methionine + uroporphyrinogen-III => H+ + S-adenosyl-L-homocysteine + precorrin-1 (EC 2.1.1.107; UROPORIIIMETHYLTRANSA-RXN)
   enzyme: uroporphyrinogen-III C-methyltransferase, encoded by MET1 (YKR069W); evidence: experimental, PMID 9003798
- an [HMP-P synthase]-(PLP-imine)-L-lysine + [an HMP-P synthase]-L-histidine + 4 H2O + 2 Fe3+ => 4-amino-2-methyl-5-(phosphooxymethyl)pyrimidine + an [HMP-P synthase]-3-(2-hydroxyacetyl)-L-alanine + 3-oxopropanoate + 2 Fe2+ + 2 H+ + an [HMP-P synthase]-L-lysine (RXN3O-3797)
   enzyme: 4-amino-2-methyl-5-phosphomethylpyrimidine synthase, encoded by THI5 (YFL058W); cofactors: Fe2+; evidence: experimental, PMID 22568620, 12777485, 23048037
- an N6-L-threonylcarbamoyladenine37 in tRNA + ATP <=> a cyclic N6-L-threonylcarbamoyladenosine 37 in tRNA + ADP + phosphate (RXN0-7115)
   enzyme: tRNA threonylcarbamoyladenosine dehydratase, encoded by YHR003C, YKL027W
- a uridine34 in tRNA + GTP + a 5,10-methylenetetrahydrofolate + glycine + H2O + an oxidized electron carrier => a 5-carboxymethylaminomethyluridine34 in tRNA + GDP + phosphate + a 7,8-dihydrofolate + 2 H+ + a reduced two electron carrier (RXN0-7068)
   enzyme: 5-carboxymethylaminomethyluridineuridine-[tRNA] synthase, encoded by MSS1 (YMR023C) + MTO1 (YGL236C); evidence: experimental, PMID 15509579, 19460296
- D-threo-isocitrate + NADP+ <=> oxalosuccinate + NADPH + H+ (EC 1.1.1; RXN-9951)
   enzyme: NADP-dependent isocitrate dehydrogenase, encoded by IDP2 (YLR174W), IDP3 (YNL009W), IDP1 (YDL066W)
- (2R,3S)-3-isopropylmalate <=> 2-isopropylmaleate + H2O (EC 4.2.1.33; RXN-8991)
   enzyme: isopropylmalate isomerase, encoded by LEU1 (YGL009C)
- S-adenosyl-L-methionine + precorrin-1 => S-adenosyl-L-homocysteine + precorrin-2 (EC 2.1.1.107; RXN-8675)
   enzyme: precorrin-1 C-methyltransferase, encoded by MET1 (YKR069W); evidence: experimental, PMID 9003798
- H+ + (R)-lipoate + ATP => [(R)-lipoyl]adenylate + diphosphate (EC 2.7.7.63; RXN-8654)
   enzyme: putative lipoate--protein ligase, encoded by AIM22 (YJL046W)
- oxalosuccinate + H+ <=> 2-oxoglutarate + CO2 (EC 4.1.1; RXN-8642)
   enzyme: NADP-dependent isocitrate dehydrogenase, encoded by IDP2 (YLR174W), IDP3 (YNL009W), IDP1 (YDL066W)
- 2-isopropylmaleate + H2O <=> (2S)-2-isopropylmalate (EC 4.2.1.33; 3-ISOPROPYLMALISOM-RXN)
   enzyme: isopropylmalate isomerase, encoded by LEU1 (YGL009C)
- (2R,3S)-3-isopropylmalate + NAD+ => (2S)-2-isopropyl-3-oxosuccinate + NADH + H+ (EC 1.1.1.85; 3-ISOPROPYLMALDEHYDROG-RXN)
   enzyme: 3-isopropylmalate dehydrogenase monomer, encoded by LEU2 (YCL018W)
- a [protein] S-acetyl-L-cysteine + acetyl-CoA <=> acetoacetyl-CoA + a [protein]-L-cysteine (RXN-20155)
   enzyme: acetyl-CoA C-acetyltransferase, encoded by ERG10 (YPL028W)
   enzyme: acetyl-CoA C-acyltransferase, encoded by POT1 (YIL160C)
- acetyl-CoA + a [protein]-L-cysteine <=> a [protein] S-acetyl-L-cysteine + coenzyme A (RXN-20154)
   enzyme: acetyl-CoA C-acetyltransferase, encoded by ERG10 (YPL028W)
   enzyme: acetyl-CoA C-acyltransferase, encoded by POT1 (YIL160C)
- urea-1-carboxylate + H2O => 2 carbamate + H+ (RXN-20065)
   enzyme: bifunctional urea carboxylase/allophanate hydrolase, encoded by DUR1,2 (YBR208C)
- 5'-triphospho-guanosine-ribonucleotide-[tRNAHis] + H2O => 5'-phospho-guanosine-ribonucleotide-[tRNAHis] + diphosphate + H+ (RXN-19968)
   enzyme: tRNA guanylyltransferase, encoded by THG1 (YGR024C)
- L-kynurenine + 2-oxoglutarate <=> L-glutamate + 4-(2-aminophenyl)-2,4-dioxobutanoate (EC 2.6.1.7; 2.6.1.7-RXN)
   enzyme: kynurenine--oxoglutarate transaminase, encoded by BNA3 (YJL060W)
- a [2-Cys peroxiredoxin] with reduced L-cysteine residues + an organic hydroperoxide => a [2-Cys peroxiredoxin] with hydroxylated L-cysteine + an alcohol (RXN-19953)
   enzyme: peroxiredoxin, encoded by HYR1 (YIR037W)
- a [co-chaperone]-[scaffold protein-(2Fe-2S)] complex + an [Fe-S cluster biosynthesis chaperone]-ATP => a [chaperone-ATP]-[co-chaperone]-[scaffold protein-(2Fe-2S)] complex (RXN-14389)
   enzyme: SSQ1 chaperone, encoded by SSQ1 (YLR369W); evidence: experimental, PMID 12756240
- a [cysteine desulfurase]-[scaffold protein-(2Fe-2S)] complex + an [Fe-S cluster biosynthesis co-chaperone] => a [co-chaperone]-[scaffold protein-(2Fe-2S)] complex + an [L-cysteine desulfurase] (RXN-14388)
   enzyme: JAC1 co-chaperone, encoded by JAC1 (YGL018C); evidence: experimental, PMID 12970193
- a [2-Cys peroxiredoxin] with hydroxylated L-cysteine => a [2-Cys peroxiredoxin] with a disulfide bond + H2O (RXN-19954)
   enzyme: peroxiredoxin, encoded by HYR1 (YIR037W)
- an L-cysteine-S-conjugate => a thiol + 2-aminoprop-2-enoate (RXN-15582)
   enzyme: putative cystathionine beta-lyase, encoded by YHR112C
   enzyme: cysteine-S-conjugate beta-lyase, encoded by IRC7 (YFR055W)
- L-cystathionine => 2-aminoprop-2-enoate + L-homocysteine (EC 4.4.1.8; RXN-15131)
   enzyme: putative cystathionine beta-lyase, encoded by YHR112C
   enzyme: cysteine-S-conjugate beta-lyase, encoded by IRC7 (YFR055W)
- L-cysteine => 2-aminoprop-2-enoate + hydrogen sulfide (RXN-15129)
   enzyme: cystathionine gamma-lyase, encoded by CYS3 (YAL012W)
